TSFM: pathway-derived functional interactions
Reactome functional interaction network. Organism: Homo sapiens.

- TSFM is functionally linked, without direction, to [same complex, shared input] TUFM.